Organism: Homo sapiens
Source: UniProt tissue, tissue

Members (2):
- SEPTIN4, SLC6A3

Category: Axonal varicosities